TRIM56 (Homo sapiens): relations recorded in PhosphoSitePlus

TRIM56 has its phosphorylation controlled by TBK1 [PMID 18691976, 20071362, 21983960, 23186163, 23312004, 24275569 and 7 more].